Organism: Homo sapiens

Regulation collected from pathway and interaction resources:
1. Signalling regulators without a cited paper, each activates [this gene product]: PLD1, PLD2 [Wang]
2. Binding partners, no direction known: BAG6 [HPRD, SPIKE; PMID 16169070, 16713569]; UNC119 [HPRD, SPIKE; PMID 16169070]

Intercellular roles and location: cell surface, cell surface enzyme, extracellular, intracellular, plasma membrane, receptor, transmembrane

Target: PLPP2
Identifier: O43688
Protein name: Phospholipid phosphatase 2